MNXR121026: reaction in the MetaNetX namespace

Reaction: 2-glutathionyl-2-methylbut-3-enoate (MNXM162492) + a reduced two electron carrier (MNXM36) + ATP (MNXM3) + CoA (MNXM727276) = 2-methyl-3-butenoyl-CoA (MNXM164149) + ADP (MNXM40333) + glutathione (MNXM490899) + Acceptor (MNXM8975) + phosphate (MNXM9)
Not balanced or not checked.

The same reaction in each source database:
- MetaCyc RXN-17595: 2-(glutathion-S-yl)-2-methylbut-3-enoate + coenzyme A + ATP + a reduced two electron carrier => 2-methyl-3-butenoyl-CoA + glutathione + ADP + phosphate + an oxidized electron carrier
- ModelSEED rxn41450: ATP + CoA + Donor-H2 + 2-(glutathion-S-yl)-2-methylbut-3-enoate = ADP + Phosphate + GSH + Acceptor + 2-methyl-3-butenoyl-CoA
